Gene cluster studied by experiment.
Organism: Gramella forsetii
Genome: CU207366.1, 2258233-2278112
Loci: GFO_2129-GFO_2141
Evidence: proteome fractionation, mass spectrometry, target decoy database analysis
PMID: 24522261

Genes in order:

GFO_2129, 1-861 (-): conserved hypothetical protein
GFO_2130 (gapA), 940-1938 (-): glyceraldehyde-3-phosphate dehydrogenase A
GFO_2131 (pfkA), 1955-2941 (-): 6-phosphofructokinase
GFO_2132, 3067-4512 (-): CAZyme, GH13
GFO_2133, 4542-6401 (-): CAZyme, GH13_46
GFO_2134, 6743-9049 (-): CAZyme, GH65
GFO_2135 (pgmB), 9049-9729 (-): beta-phosphoglucomutase
GFO_2136, 9716-11149 (-): transporter, TC 2.A.2.6.3
GFO_2137, 11279-12307 (-): transcription factor, LacI,DBD-SUPERFAMILY + 0036955
GFO_2138, 12531-15464 (+): transporter, TC 1.B.14.6.1
GFO_2139, 15483-17084 (+): SusD/RagB family protein
GFO_2140, 17101-18258 (+): conserved hypothetical protein
GFO_2141, 18426-19880 (+): CAZyme, GH13_7

The entry described above is alpha-glucan degradation locus of Gramella forsetii (PUL0236).